References for The Cyclic Azapeptide Fluoride Carrier (CAFC) Family (TC 2.B.56)

Zhao, Z., M. Zhang, B. Tang, P. Weng, Y. Zhang, X. Yan, Z. Li, and Y.B. Jiang. (2020). Transmembrane Fluoride Transport by a Cyclic Azapeptide With Two β-Turns. Front Chem 8: 621323.